Regulon: RhgR regulon
Species: Paenibacillus sp. JDR-2
Database: RegPrecise 3
Biological process: Rhamnogalacturonides utilization
Regulator family: AraC
Regulator locus tag: Pjdr2_4099
Regulog: RhgR - Bacillales
Regulator type: Transcription factor
Regulation mode: activator
Size: 3 genes in 1 operons
Method: comparative genomics reconstruction; positions are relative to the first gene's start codon

Regulated operons:
- rhiL-rhiF-rhiG. Sites: GTCTGTTTTTT-(10)-CACTGGTTATT at -110 (score 9.2); CACTGGTTATT-(10)-CTCTCCTTTTT at -89 (score 9.3). Genes: rhiL (Pjdr2_3535): Putatuve rhamnogalacturonides ABC transporter, substrate-binding protein; rhiF (Pjdr2_3534): Putatuve rhamnogalacturonides ABC transporter, permease component 1; rhiG (Pjdr2_3533): Putatuve rhamnogalacturonides ABC transporter, permease component 2.
